# UMP-CMP kinase 1 (Probable UMP-CMP kinase 1, UMK1, UniProt Q8VY84)

Organism: Arabidopsis thaliana
Cofactors: Mg2+
EC: 2.7.4.14

## Function
Catalyzes the phosphorylation of pyrimidine nucleoside monophosphates at the expense of ATP. Plays an important role in de novo pyrimidine nucleotide biosynthesis. Has preference for UMP and CMP as phosphate acceptors.

## Reactions catalysed
Uridine 5'-monophosphate + Adenosine triphosphate <=> Uridine 5'-diphosphate + Adenosine diphosphate